Pathway: D-xylose degradation
Organism: Arthroderma otae (strain ATCC MYA-4605 / CBS 113480) (Microsporum canis)

Class: Carbohydrate metabolism

Member: Probable NAD(P)H-dependent D-xylose reductase xyrA, gene xyrA, UniProt C5FFQ7, EC 1.1.1.430, 1.1.1.431
  D-xylose + NADH + H(+) => xylitol + NAD(+) [RHEA:27441]
  D-xylose + NADPH + H(+) => xylitol + NADP(+) [RHEA:27445]
  Function: Catalyzes the initial reaction in the xylose utilization pathway by reducing D-xylose into xylitol. Xylose is a major component of hemicelluloses such as xylan. Most fungi utilize D-xylose via three enzymatic reactions, xylose reductase (XR), xylitol dehydrogenase (XDH), and xylulokinase, to form xylulose 5-phosphate, which enters pentose phosphate pathway.
  Evidence for the pathway: by similarity
